Heme O biosynthesis in Bradyrhizobium sp. (strain BTAi1 / ATCC BAA-1182)

Class: Porphyrin-containing compound metabolism

Sub-pathway: heme O from protoheme
Step 1 of 1: Protoheme IX farnesyltransferase, gene ctaB (BBta_0830), UniProt A5EA98, EC 2.5.1.141
  heme b + (2E,6E)-farnesyl diphosphate + H2O = Fe(II)-heme o + diphosphate [RHEA:28070]
  Location: Cell inner membrane; Multi-pass membrane protein
  Evidence for the pathway: by sequence model
